Pathway figure: Roles of the kinesin-5, 6 family members in HCC
Paper: The role of kinesin family members in hepatobiliary carcinomas: from bench to bedside. Kai Zhao, et al. Biomark Res. 2024;12(NA). PMC10910842, F3
Automatic matches of the figure's words to Homo sapiens gene names (unchecked): ASPM, CTNNB1, KIF11, PAK6, KIF23, FOXM1, GLI2, KIF20A, LIN9

Caption: The roles of the kinesin-5, 6 family members in HCC. (A) Kinesin-5 family: a reciprocal feedback loop exists between KIF11 and PAK6 and impacts tumor proliferation, invasion, and migration, both PAK6-inhibition or KIF11-overexpression can enhance tumor cells motility and viability. Similarly, the abnormal spindle-like microcephaly-associated protein (ASPM) also negatively modulates KIF11 expression, and the regulatory effects of the ASPM/KIF11 signaling on tumor proliferation, invasion, and migration may be linked to WNT/β-catenin signaling transduction. (B) Kinesin-6 family: For KIF20A, identified as an effector in the Hedgehog (Hh) signaling that could be indirectly transcriptional up-regulated by Gli2, acting via FOXM1. For KIF23, exerted as an up- or downstream regulator of three major axes including YAP/TAZ, p53, and WNT/β-catenin signaling pathways with an impact on HCC. Besides, KIF23 could also be recognized and repressed by miR-424-5p, or inhibited by FOXM1 silencing, which was attributed to reduced acetylation level of histone H3 lysine 27 (H3K27ac) at the promoter of KIF23
